Regulatory signalling mechanism mediated by SIGIRR involves intricate interactions that modulate immune responses and inflammatory processes
SIGIRR: An Orphan Receptor Mediating Anti-inflammatory Actions. Siqi Cheng, et al. Expert Rev Mol Med. 2025;27(NA). PMC12315662, F1

The regulatory signalling mechanism mediated by SIGIRR involves intricate interactions that modulate immune responses and inflammatory processes. SIGIRR is a transmembrane receptor, and its main function is to inhibit the IL-1Rs and TLRs signalling pathways. IL-1Rs and TLRs interact with PAMPs to activate the NF-κB and JNK inflammatory pathways. SIGIRR inhibits the dimerisation of MyD88 by forming complexes with these receptor/ligand complexes and weakens the immune responses mediated by TLR4, TLR5 and TLR9. Moreover, SIGIRR can block the formation of TRAM homodimers and prevent the transduction of inflammatory signals. In HAEC, the overexpression of SIGIRR can reduce the transcriptional levels of inflammatory mediators IL-6 and TNFα, and inhibit the activity of caspase-8 without involving IL-37. Under the induction of lipopolysaccharide, SIGIRR may be degraded through the proteasome pathway, thereby controlling and balancing the immune response in the body. Source: Created in BioRender. Qianwei Xiu

Text mining of the figure suggests these Homo sapiens genes: TLR5, TLR9, TLR4, SIGIRR, ST2, TIRAP, MYD88, TRAF6, IRF3, TNF, IL6
